NrdR regulon
Chlamydia trachomatis D/UW-3/CX, RegPrecise 3

Biological process: Deoxyribonucleotide biosynthesis
Effector: Deoxyribonucleotides
Regulator family: NrdR
Regulator locus tag: CT406
Regulog: NrdR - Chlamydiales
Regulator type: Transcription factor
Regulation mode: repressor
Size: 2 genes in 1 operons
Method: comparative genomics reconstruction; positions are relative to the first gene's start codon

Regulated operons:
Operon nrdA-nrdB
  Sites: CTTCTATATATGGTAT at -201 (score 5.4); TCACAATATCTTGGGT at -169 (score 5.2)
  nrdA (CT827): Ribonucleotide reductase of class Ia (aerobic), alpha subunit (EC 1.17.4.1)
  nrdB (CT828): Ribonucleotide reductase of class Ia (aerobic), beta subunit (EC 1.17.4.1)
